IKBIP: innate immunity interactions
Curated in InnateDB. Organism: Homo sapiens.

- APP physically associates with IKIP (physical association). protein array, PMID 21832049